NhaR regulon
Shewanella sediminis HAW-EB3, RegPrecise 3

Biological process: Osmotic stress response
Effector: Potassium ion
Regulator family: LysR
Regulator locus tag: Ssed_1138
Regulog: NhaR - Shewanellaceae
Regulator type: Transcription factor
Regulation mode: activator
Size: 8 genes in 2 operons
Method: comparative genomics reconstruction; positions are relative to the first gene's start codon

Regulated operons:
Operon ccoH-ccoI-ccoS-SO2357-fnr
  Site: CCTCGATCTTATCGAGG at -88 (score 5.6)
  ccoH (Ssed_2215): Cbb3-type cytochrome oxidase assembly protein
  ccoI (Ssed_2216): Cbb3-type cytochrome oxidase, copper translocating P-ATPase
  ccoS (Ssed_2217): Cbb3-type cytochrome oxidase assembly protein
  SO2357 (Ssed_2218): Integral membrane protein
  fnr (Ssed_2219): Fumarate and nitrate reduction regulatory protein, Crp family
Operon nhaA-SO1337-nhaR
  Site: CCTCGGGAATACCGATG at -96 (score 5.5)
  nhaA (Ssed_1136): Na+/H+ antiporter NhaA
  SO1337 (Ssed_1137): hypothetical protein
  nhaR (Ssed_1138): Transcriptional activator of sodium-proton antiporter, LysR family
